Left side:
- eicosan-1-ol [icosan-1-ol]: CHEBI:75627; formula C20H42O, charge 0; SMILES CCCCCCCCCCCCCCCCCCCCO
- hexadecanoyl-CoA [palmitoyl-CoA(4−)]: CHEBI:57379; formula C37H62N7O17P3S, charge -4; SMILES CCCCCCCCCCCCCCCC(=O)SCCNC(=O)CCNC(=O)[C@H](O)C(C)(C)COP(=O)([O-])OP(=O)([O-])OC[C@H]1O[C@@H](n2cnc3c(N)ncnc32)[C@H](O)[C@@H]1OP(=O)([O-])[O-]
Right side:
- eicosyl hexadecanoate [arachidyl palmitate]: CHEBI:84065; formula C36H72O2, charge 0; SMILES CCCCCCCCCCCCCCCCCCCCOC(=O)CCCCCCCCCCCCCCC
- CoA [coenzyme A(4−)]: CHEBI:57287; formula C21H32N7O16P3S, charge -4; SMILES CC(C)(COP(=O)([O-])OP(=O)([O-])OC[C@H]1O[C@@H](n2cnc3c(N)ncnc32)[C@H](O)[C@@H]1OP(=O)([O-])[O-])[C@@H](O)C(=O)NCCC(=O)NCCS
Reaction SMILES (left to right): CCCCCCCCCCCCCCCCCCCCO.CCCCCCCCCCCCCCCC(=O)SCCNC(=O)CCNC(=O)[C@H](O)C(C)(C)COP(=O)([O-])OP(=O)([O-])OC[C@H]1O[C@@H](N2C=NC3=C2N=CN=C3N)[C@H](O)[C@@H]1OP(=O)([O-])[O-]>>CCCCCCCCCCCCCCCCCCCCOC(=O)CCCCCCCCCCCCCCC.CC(C)(COP(=O)([O-])OP(=O)([O-])OC[C@H]1O[C@@H](N2C=NC3=C2N=CN=C3N)[C@H](O)[C@@H]1OP(=O)([O-])[O-])[C@@H](O)C(=O)NCCC(=O)NCCS
Status: approved, chemically balanced.

Enzymes curated in Swiss-Prot (1 proteins, 1 organisms):
- Mycobacterium tuberculosis (strain ATCC 25618 / H37Rv): papA5, Phthiocerol/phthiodiolone dimycocerosyl transferase (P9WIN5; physiological direction left-to-right; experimental; PMID:15070765)

Literature: PMID:15070765

These participants make up RHEA:44116: eicosan-1-ol + hexadecanoyl-CoA = eicosyl hexadecanoate + CoA
Specific form of: a very long-chain fatty alcohol + a fatty acyl-CoA = a very-long-chain alcohol wax ester + CoA (RHEA:81823)
